C5a-C6a:N1a+*-*+O6a:C2c+O5a-C2c+O6a
KEGG reaction class RC00222 (atom-type changes at the reaction centre, the different atoms and the matched atoms)

Substrate-product pairs:
  4-Methylene-L-glutamate / 4-Methylene-L-glutamine

Reactions:
  ATP + 4-Methylene-L-glutamate + Ammonia <=> AMP + Diphosphate + 4-Methylene-L-glutamine (R02711)
  4-Methylene-L-glutamine + H2O <=> 4-Methylene-L-glutamate + Ammonia (R02712)

Pathways:
  C5-Branched dibasic acid metabolism (rn00660)
